Staphylococcus phage recombination exonuclease
KEGG ortholog K27465
